Taurohyocholate (cpd11196) in ModelSEED biochemistry

formula C26H44NO7S, charge -1, mass 514.0; SMILES C[C@H](CCC(=O)NCCS(=O)(=O)[O-])[C@H]1CC[C@H]2[C@@H]3[C@H](O)[C@H](O)[C@@H]4C[C@H](O)CC[C@]4(C)[C@H]3CC[C@]12C; InChIKey XSOLDPYUICCHJX-QZEPYOAJSA-M

Synonyms: 2-[(3alpha,6alpha,7alpha-trihydroxy-24-oxo-5beta-cholan-24-yl)amino]ethanesulfonate; N-(3alpha,6alpha,7alpha-Trihydroxy-5beta-cholan-24-oyl)taurine; N-(3alpha,6alpha,7alpha-trihydroxy-5beta-cholan-24-oyl)taurine; taurohyocholate anion

KEGG C15516; MetaCyc CPD-7282; ChEBI 58874

Formed in:
- NADPH + O2 + H+ + Taurochenodeoxycholate => H2O + NADP + Taurohyocholate (rxn04984, EC 1.14.13.97)
- O2 + Taurochenodeoxycholate + Reduced flavin <=> H2O + H+ + Taurohyocholate + Flavin (rxn46887)
- O2 + Taurochenodeoxycholate + reduced [NADPH--hemoprotein reductase] <=> H2O + H+ + Taurohyocholate + oxidized [NADPH--hemoprotein reductase] (rxn49168)